A KEGG ortholog group

## Diseases
- Hereditary spherocytosis (H00230)

## Functional classification
- KEGG Orthology (KO) > Brite Hierarchies > Protein families: signaling and cellular processes > Cytoskeleton proteins
- Cytoskeleton proteins > Eukaryotic cytoskeleton proteins > Actin filaments / Microfilaments > Actin-binding proteins > Others

The ortholog described above: erythrocyte membrane protein band 4.2
KEGG ortholog K25094
Symbol: EPB42

## Genes in model organisms
- Homo sapiens (human): EPB42
- Mus musculus (house mouse): Epb42
- Rattus norvegicus (rat): Epb42

## References
- Korsgren C and Cohen CM. Organization of the gene for human erythrocyte membrane protein 4.2: structural similarities with the gene for the a subunit of factor XIII. Proc Natl Acad Sci U S A 88:4840-4 (1991) PMID:2052563
